lipophosphonoglycan
Mus musculus, Comparative Toxicogenomics Database, MeSH C008290

Lipophosphonoglycan results in increased expression of protein:
- Hmox1 (PMID 22461696)
